Organism: Pseudomonas aeruginosa PAO1
Source: Abasy Atlas

Activated targets (2):
- dhcA (PA1999), dehydrocarnitine CoA transferase subunit A: strong evidence
- dhcB (PA2000), dehydrocarnitine CoA transferase subunit B: strong evidence

Regulon: dhcR regulon
Regulator gene: PA1998, transcriptional regulator DhcR
